RIC1
Organism: Homo sapiens
Identifier: Q4ADV7
Protein name: Guanine nucleotide exchange factor subunit RIC1

Regulation collected from pathway and interaction resources:
- FOXP3 (Forkhead box protein P3) regulates transcription of RIC1 [HTRIdb; PMID 20554955]

Intercellular roles and location: intracellular, transmembrane